Reaction: 1,2-Diacyl-sn-glycerol(18:0/22:6(4Z,7Z,10Z,13Z,16Z,19Z)) (MNXM1091540) + ATP (MNXM3) = 1-octadecanoyl-2-4,7,10,13,16,19-docosahexaenoyl-sn-glycerol-3-phosphate (MNXM1093552) + ADP (MNXM40333)
Not balanced or not checked.

The same reaction in each source database:
- BiGG: ADP C10H12N5O10P2 + H+ + 1-octadecanoyl-2-4,7,10,13,16,19-docosahexaenoyl-sn-glycerol-3-phosphate = ATP C10H12N5O13P3 + 1,2-Diacyl-sn-glycerol(18:0/22:6(4Z,7Z,10Z,13Z,16Z,19Z))

Names: Diacylglycerol kinase(18:0/22:6(4Z,7Z,10Z,13Z,16Z,19Z))

Source identifiers: BiGG DAGK_STC_DHA_c
MetaNetX MNXR155653
